Pathway: polyunsaturated fatty acid biosynthesis
Organism: Calendula officinalis (Pot marigold)

Class: Lipid metabolism

Member: Delta(12) fatty acid desaturase DES8.11, gene DES8.11, UniProt Q9SCG2, EC 1.14.19.-
  Location: Membrane; Multi-pass membrane protein
  Function: Converts linoleic acid into a conjugated octadecatrienoic acid, probably calendic acid.
Member: Fatty acid conjugase FAC2 A, gene FAC2A, UniProt Q9FPP8, EC 1.14.19.14
  a (9Z,12Z)-octadecadienoyl-containing glycerolipid + AH2 + O2 = a (8E,10E,12Z)-octadecatrienoyl-containing glycerolipid + A + 2 H2O [RHEA:46440] PMID:11067856, PMID:11161042
  Location: Microsome membrane; Multi-pass membrane protein
Member: Fatty acid conjugase FAC2 B, gene FAC2A, UniProt Q9FPP7, EC 1.14.19.14
  a (9Z,12Z)-octadecadienoyl-containing glycerolipid + AH2 + O2 = a (8E,10E,12Z)-octadecatrienoyl-containing glycerolipid + A + 2 H2O [RHEA:46440] PMID:11067856
  Location: Microsome membrane; Multi-pass membrane protein
  Function: Fatty acid conjugase converting 18:2(9Z, 12Z) to calendic acid 18:3(8E, 10E, 12Z) (PubMed:11067856). Converts alpha-linolenic acid (18:3(9Z, 12Z, 15Z)) into 18:4(8E, 10E, 12Z, 15Z) (PubMed:11067856). Also has weak activity on the mono-unsaturates 16:1(9Z) and 18:1(9Z) producing two conjugated double bonds at delta(8) and delta(10) position (By similarity).
Member: Delta(12) fatty acid desaturase FAD2, gene FAD2, UniProt Q9AT72, EC 1.14.19.-
  Location: Membrane; Multi-pass membrane protein
  Function: Catalyzes the desaturation of oleic acid to linoleic acid. Introduces a double bond at position 12 of 16:1(9Z) and 18:1(9Z).
